An enzyme class
Reactions measured:
- NADH + H+ + 2,6-Dichloroindophenol <-> NAD+ + Reduced 2,6-dichlorophenolindophenol
- 2 NADH + 2 H+ + Methyl red <-> 2 NAD+ + Anthranilate + N,N-Dimethyl-1,4-phenylenediamine
- NADH + H+ + Benzamidoxime <-> NAD+ + H2O + Benzamidine

EC 1.7, Acting on other nitrogenous compounds as donors (SABIO-RK enzyme)
Class: Oxidoreductases > Acting on other nitrogenous compounds as donors